# C1a-C2a:N1a+*-*+O0:*-*
KEGG reaction class RC00189 (atom-type changes at the reaction centre, the different atoms and the matched atoms)

Substrate-product pairs
- Formaldehyde / Methylamine

Reactions
- Methylamine + H2O + 2 Amicyanin <=> Formaldehyde + Ammonia + 2 Reduced amicyanin + 2 H+ (R00606)
- Methylamine + Oxygen + H2O <=> Formaldehyde + Ammonia + Hydrogen peroxide (R06154)

Pathways
- Methane metabolism (rn00680)
- Metabolic pathways (rn01100)
- Microbial metabolism in diverse environments (rn01120)

Orthologs
- primary-amine oxidase [EC:1.4.3.21] (K00276)
- quinohemoprotein amine dehydrogenase [EC:1.4.9.1] (K08685)
- methylamine dehydrogenase light chain [EC:1.4.9.1] (K15228)
- methylamine dehydrogenase heavy chain [EC:1.4.9.1] (K15229)
